Lazucernon
KEGG drug group DG03095

[Members]
D11741  Lazucirnon (USAN)
D11742  Lazucirnon hydrochloride (USAN)
